# UDP-L-Rha biosynthesis, UDP-Glc => UDP-L-Rha
KEGG module M01021
Class: Pathway modules > Glycan metabolism > Nucleotide sugar biosynthesis

## Reaction steps
(1) UDP-glucose => UDP-4-dehydro-6-deoxy-D-glucose. UDP-glucose <=> UDP-4-dehydro-6-deoxy-D-glucose + H2O (R00293, EC 4.2.1.76); catalysed by UDP-glucose 4,6-dehydratase (RHM, K12450). Genes: Arabidopsis MUM4, RHM1, RHM3.
(2) UDP-4-dehydro-6-deoxy-D-glucose => UDP-4-keto-rhamnose. UDP-4-dehydro-6-deoxy-D-glucose <=> UDP-4-keto-rhamnose (R08704, EC 1.1.1.-, 5.1.3.-); catalysed by 3,5-epimerase/4-reductase (UER1, K12451). Genes: Arabidopsis NRS/ER.
(3) UDP-4-keto-rhamnose => UDP-L-rhamnose. UDP-4-keto-rhamnose + NADPH + H+ <=> UDP-L-rhamnose + NADP+ (R08705, EC 1.1.1.-); catalysed by 3,5-epimerase/4-reductase (UER1, K12451). Genes: Arabidopsis NRS/ER.

## Required orthologs, block by block
(1) UDP-glucose 4,6-dehydratase (RHM, K12450)
(2) 3,5-epimerase/4-reductase (UER1, K12451)

## Logical definition
K12450 K12451

## Organisms with the complete set
  188 genomes: Plants 175, Protists 11, Other 2
  Including Arabidopsis thaliana (thale cress)

## Pathways
  O-Antigen nucleotide sugar biosynthesis (map00541)
  Metabolic pathways (map01100)
  Biosynthesis of nucleotide sugars (map01250)

## References
  Oka T et al. Functional analysis of Arabidopsis thaliana RHM2/MUM4, a multidomain protein involved in UDP-D-glucose to UDP-L-rhamnose conversion. J Biol Chem 282:5389-403 (2007) doi:10.1074/jbc.M610196200
